cell division protein FtsI (penicillin-binding protein 3)
KEGG ortholog K03587
Symbol: ftsI
EC: 3.4.16.4

Pathways:
- Peptidoglycan biosynthesis (map00550)
- Metabolic pathways (map01100)
- beta-Lactam resistance (map01501)

Functional classification:
- KEGG Orthology (KO) > Brite Hierarchies > Protein families: metabolism > Peptidoglycan biosynthesis and degradation proteins
- KEGG Orthology (KO) > Brite Hierarchies > Protein families: genetic information processing > Chromosome and associated proteins
- Enzymes > 3. Hydrolases > 3.4  Acting on peptide bonds (peptidases) > 3.4.16  Serine-type carboxypeptidases > 3.4.16.4  serine-type D-Ala-D-Ala carboxypeptidase
- Peptidoglycan biosynthesis and degradation proteins > Peptidoglycan biosynthesis and degradation > DD-Transpeptidase (Class B PBP)
- Chromosome and associated proteins > Prokaryotic type > Chromosome partitioning proteins > Divisome proteins

Genes in model organisms:
- Escherichia coli K-12 MG1655: ftsI
- Mycobacterium tuberculosis H37Rv: pbpB
- Pseudomonas aeruginosa PAO1: pbpC, ftsI
- Synechocystis sp. PCC 6803: ftsI

Cross-references:
- COG: COG0768
- GO: 0008658 0009002

References:
- Errington J et al. Cytokinesis in bacteria. Microbiol Mol Biol Rev 67:52-65, table of contents (2003) doi:10.1128/MMBR.67.1.52-65.2003
